MNXR132427: coagulation factor Xa

Reaction: N-alpha-Cbo-D-Arg-Gly-Arg (MNXM168510) + 4-nitroaniline (MNXM2087) = N-alpha-Cbo-D-Arg-Gly-Arg-p-nitroanilide (MNXM168511) + H2O (WATER)
Not balanced or not checked.
Compounds:
- N-alpha-Cbo-D-Arg-Gly-Arg (MNXM168510; sabiorkM:29580)
- 4-nitroaniline (MNXM2087; chebi:17064), C6H6N2O2, charge 0, SMILES NC1=CC=C([N+](=O)[O-])C=C1
- N-alpha-Cbo-D-Arg-Gly-Arg-p-nitroanilide (MNXM168511; sabiorkM:29581)
- H2O (WATER; mnx:WATER), H2O, charge 0, SMILES [H]O[H]
EC numbers: 3.4.21.6 (coagulation factor Xa)

The same reaction in each source database:
- SABIO-RK 13884: H2O + N-alpha-Cbo-D-Arg-Gly-Arg-p-nitroanilide = 4-Nitroaniline + N-alpha-Cbo-D-Arg-Gly-Arg
